One subsystem of OptFlux repository model iAbaylyiV4, a genome-scale metabolic model of Acinetobacter baylyi ADP1: 1 reaction and 1 gene.
The model file names no subsystems; reactions are grouped by the subsystem or pathway that their identifiers have in BiGG, VMH, KEGG or MetaCyc, so a group may be only a fragment of its pathway.

reaction | equation | compartment | EC | gene rule | PMID
hydroxyethylthiazole kinase | atp + 4-methyl-5-(beta-hydroxyethyl)thiazole <=> 4-methyl-5-(beta-hydroxyethyl)thiazole phosphate + adp | cytosol | - | thiM [ACIAD2011] | -

Subsystem: thiamine salvage II